Curated chemical-gene interactions, Comparative Toxicogenomics Database (part 1 of 5)
Organism: Mus musculus

The compound results in decreased expression of mRNA:
- Bmp2, Fgf5, Foxa2, Gata4, Mef2c, Myh6, Myl4, Nkx2-5, Smad4, T (PMID 27237783)
- C1qa, Csprs, Ctss, Cxcl14, Gfap, Lyz1, Pah, Skap2 (PMID 19555370)
- Bcl2, Hif1a, Slc2a1, Slc2a2, Slc2a3, Slc2a5 (PMID 21397623)
- Il18, Il1b, Il6, Ltb, Tgfb1, Tnf (PMID 16751071)
- Adgre1, Ccl2, Ccr2, Socs3 (PMID 18403477)
- Cd36, Pparg (PMID 23603106)
- Ftl1, Hamp (PMID 24634837)
- Gpam, Vegfa (PMID 19297423)
- Hand1, Hand2 (PMID 24857828)
- Abcb1b (PMID 18006147)
- Bbc3 (PMID 22714040)
- Gli1 (PMID 20395211)
- Ptgs2 (PMID 18549505)

The compound results in increased expression of mRNA:
- Ccnd1, Cdkn1a, Cdkn1b, Nanog, Pou5f1, Sod2, Sox2, Trp53 (PMID 25822711)
- Akr1b1, Ccdc116, Ddit3, Gsta2, Hspa5, Wasl (PMID 18200517)
- Gss, Nfe2l2, Slc3a2, Slc7a11 (PMID 19183254)
- Adipoq, Foxo1, Sirt1 (PMID 18403477)
- Gclm, Hmox1, Nqo1 (PMID 17535857)
- Csf1r, Csf2ra (PMID 22714040)
- Gclc, Gsr (PMID 19168576)
- Slc11a2, Tfrc (PMID 24634837)
- Cdx2 (PMID 27237783)
- Cpt1a (PMID 19297423)
- Dffb (PMID 21397623)
- Gpx1 (PMID 31650475)
- Gsto1 (PMID 34272803)

The compound affects the expression of mRNA:
- Acaca, Acly, Adipoq, Apoe, Dhcr24, Dhcr7, Fads1, Fads2, Fasn, Fdps, G6pc1, Gpam, Hmgcr, Ldlr, Lipc, Lpl, Lss, Msmo1, Mvk, Pck1, Pcsk9, Scarb1, Scd1, Sqle, Srebf1, Srebf2, Ucp1 (PMID 27208389)
- Icam1, Il1b, Il6, Nos2, Ptgs2, Tnf, Vcam1 (PMID 18752423)

The compound results in decreased expression of protein:
- Icam1, Mmp9, Pecam1, Ptgs2, Rela, Vegfa (PMID 17440100)
- Atg4b, Atg5, Map1lc3b, Mmp2 (PMID 36640941)
- Il10, Il4, Slc16a1, Socs5 (PMID 21397623)
- Bcl2, Bcl2l1 (PMID 18829502)
- Dffb, Trp53 (PMID 22714040)
- Abcb1b (PMID 18006147)
- Ccl2 (PMID 18403477)
- Ccnd1 (PMID 17885582)
- Cd36 (PMID 23603106)
- Cdk2 (PMID 19501152)
- Ctnnb1 (PMID 10783313)
- Gata4 (PMID 27237783)
- Gli1 (PMID 20395211)
- Grm2 (PMID 25406541)
- Keap1 (PMID 37741124)
- Tnf (PMID 16584726)

The compound results in increased expression of protein:
- Atf6, Bcl2, Casp12, Ddit3 (PMID 21793155)
- Nanog, Pou5f1, Sod2, Sox2 (PMID 25822711)
- Ccar1, Cdkn1b, Sulf1 (PMID 21594647)
- Apaf1, Bak1 (PMID 17277231)
- Dffb, Il6 (PMID 21397623)
- Gclc, Gpx1 (PMID 31650475)
- Nfe2l2, Nqo1 (PMID 18321868)
- Adipoq (PMID 18403477)
- Hmox1 (PMID 17535857)
- Sqstm1 (PMID 36640941)

The compound results in decreased phosphorylation of protein:
- Akt2, Akt3, Mtor (PMID 36640941)
- Akt1, Gsk3b (PMID 18006147)
- Mapk1, Mapk3 (PMID 34272803)
- Nfkbia (PMID 17885582)
- Rb1 (PMID 15738001)

The compound analog results in decreased expression of protein:
- Dnmt1, Dnmt3a, Dnmt3b, Hdac4, Keap1 (PMID 26991801)
- Hdac1, Hdac7 (PMID 29228771)

The compound results in increased phosphorylation of protein:
- Akt1, Mapk1, Mapk3 (PMID 17535857)
- Acaca (PMID 19297423)
- Stat3 (PMID 25822711)

The compound results in increased activity of protein:
- Casp3 (PMID 21397623)
- Cat (PMID 29205955)
- Nfe2l2 (PMID 30114225)
- Nqo1 (PMID 12628514)
- Raf1 (PMID 19501152)

The compound affects the expression of protein:
- Fasn, Hmgcr, Scd1, Srebf1, Srebf2 (PMID 27208389)

The compound analog results in increased expression of mRNA:
- Hmox1, Nfe2l2, Nqo1, Ugt1a1 (PMID 26991801)

The compound analog results in increased expression of protein:
- Hmox1, Nfe2l2, Nqo1, Ugt1a1 (PMID 26991801)

The compound affects the phosphorylation of protein:
- Akt1, Irs1, Irs2 (PMID 27208389)

The compound affects the localization of protein:
- Diablo (PMID 17277231)
- Nfe2l2 (PMID 17535857)

The compound affects the activity of protein:
- Nos2 (PMID 7530002)
- Rela (PMID 18403477)

The compound binds to protein:
- Ahr (PMID 17880909)

The compound results in decreased expression of protein modified form:
- Casp3 (PMID 29571711)

The compound results in decreased expression of:
- Ccnd1 (PMID 15738001)

The compound results in increased expression of:
- Cdkn1a (PMID 15738001)

The compound affects the localization of protein mutant form:
- Cftr (PMID 15105504)

The compound analog affects the expression of protein:
- Dnmt1 (PMID 29228771)

The compound results in increased secretion of protein:
- Ifng (PMID 22714040)

The compound results in decreased activity of protein:
- Ikbkb (PMID 16678799)

The compound results in decreased expression of protein alternative form:
- Mcl1 (PMID 18829502)

The compound analog results in decreased methylation of promoter:
- Nfe2l2 (PMID 26991801)

The compound results in increased cleavage of protein:
- Parp1 (PMID 21594647)

The compound results in increased localization of protein:
- Tfeb (PMID 38141737)

The compound results in increased oxidation of protein:
- Txnrd1 (PMID 21782934)

Interactions in context:
- Calcitriol promotes the reaction [the compound inhibits the reaction [Paclitaxel results in increased expression of ABCB1 protein]] (PMID 31628941)
- [the compound co-treated with Calcitriol] inhibits the reaction [Paclitaxel results in increased expression of ABCB1 protein] (PMID 31628941)
- the compound inhibits the reaction [Paclitaxel results in increased expression of ABCB1 protein] (PMID 31628941)
- the compound inhibits the reaction [Trinitrobenzenesulfonic Acid results in decreased expression of ABCB1 mRNA] (PMID 18200517)
- 2-(4-morpholinyl)-8-phenyl-4H-1-benzopyran-4-one promotes the reaction [the compound results in decreased expression of ABCB1B protein] (PMID 18006147)
- the compound inhibits the reaction [[NFKB1 protein binds to RELA protein] which results in increased expression of ABCB1B mRNA] (PMID 18006147)
- [the compound results in decreased expression of ABCB1B protein] which results in increased susceptibility to Doxorubicin (PMID 18006147)
- [the compound co-treated with Acetaminophen] results in increased expression of ABCC2 mRNA (PMID 35243748)
- [the compound co-treated with Acetaminophen] results in increased expression of ABCC2 protein (PMID 35243748)
- [the compound co-treated with Acetaminophen] results in increased expression of ABCC4 mRNA (PMID 35243748)
- [the compound co-treated with Acetaminophen] results in increased expression of ABCC4 protein (PMID 35243748)
- the compound inhibits the reaction [bisphenol A results in increased expression of ACACA mRNA] (PMID 37701206)
- the compound inhibits the reaction [bisphenol A results in increased expression of ACACA protein] (PMID 37701206)
- the compound inhibits the reaction [Dietary Fats results in decreased phosphorylation of ACACA protein] (PMID 19297423)
- the compound inhibits the reaction [bisphenol A results in increased expression of ACACB mRNA] (PMID 37701206)
- the compound inhibits the reaction [bisphenol A results in increased expression of ACACB protein] (PMID 37701206)
- [the compound co-treated with Niacin co-treated with ZM 241385] inhibits the reaction [Rotenone results in increased expression of ACHE protein] (PMID 31820278)
- the compound inhibits the reaction [Rotenone results in decreased activity of ACHE protein] (PMID 31714633)
- the compound inhibits the reaction [Rotenone results in increased expression of ACHE protein] (PMID 31820278)
- the compound inhibits the reaction [Streptozocin results in increased activity of ACHE protein] (PMID 20369229)
- the compound inhibits the reaction [Firemaster BP-6 results in increased expression of ACSL4 protein] (PMID 39934342)
- the compound inhibits the reaction [Bleomycin results in increased expression of ACTA2 mRNA] (PMID 35716765)
- the compound inhibits the reaction [Thioacetamide results in increased expression of ACTA2 protein] (PMID 27363783)
- the compound inhibits the reaction [butylbenzyl phthalate promotes the reaction [[INS protein co-treated with Dexamethasone co-treated with 1-Methyl-3-isobutylxanthine] results in increased expression of ADIPOQ mRNA]] (PMID 28595985)
- the compound inhibits the reaction [[INS protein co-treated with Dexamethasone co-treated with 1-Methyl-3-isobutylxanthine] results in increased expression of ADIPOQ mRNA] (PMID 28595985)
- [the compound co-treated with Niacin co-treated with ZM 241385] inhibits the reaction [Rotenone results in increased expression of ADORA2A mRNA] (PMID 31820278)
- the compound inhibits the reaction [Rotenone results in increased expression of ADORA2A mRNA] (PMID 31820278)
- [the compound co-treated with Niacin co-treated with ZM 241385] inhibits the reaction [Rotenone results in increased expression of AGT protein] (PMID 31820278)
- the compound inhibits the reaction [Rotenone results in increased expression of AGT protein] (PMID 31820278)
- [the compound co-treated with Resveratrol] inhibits the reaction [Benzo(a)pyrene results in increased activity of AHR protein] (PMID 25632966)
- the compound inhibits the reaction [Benzo(a)pyrene affects the localization of AHR protein] (PMID 18321868)
- the compound inhibits the reaction [Benzo(a)pyrene results in increased phosphorylation of and results in increased activity of AHR protein] (PMID 18321868)
- the compound inhibits the reaction [Methylcholanthrene binds to AHR protein] (PMID 17880909)
- the compound inhibits the reaction [Tetrachlorodibenzodioxin promotes the reaction [AHR protein binds to ARNT protein]] (PMID 17880909)
- the compound inhibits the reaction [Tetrachlorodibenzodioxin results in increased activity of [AHR protein co-treated with ARNT protein]] (PMID 17880909)
- the compound inhibits the reaction [Tetrachlorodibenzodioxin results in increased phosphorylation of AHR protein] (PMID 17880909)
- the compound promotes the reaction [Tetrachlorodibenzodioxin results in increased localization of AHR protein] (PMID 17880909)
- the compound inhibits the reaction [Trinitrobenzenesulfonic Acid results in decreased expression of AKAP6 mRNA] (PMID 18200517)
- AKT1 protein affects the reaction [the compound results in increased expression of HMOX1 mRNA] (PMID 17535857)
- ATF4 inhibits the reaction [the compound results in decreased phosphorylation of AKT1 protein] (PMID 36640941)
- ATF4 inhibits the reaction [the compound results in decreased phosphorylation of AKT2 protein] (PMID 36640941)
- ATF4 inhibits the reaction [the compound results in decreased phosphorylation of AKT3 protein] (PMID 36640941)
- the compound inhibits the reaction [Bortezomib results in decreased activity of ALAD protein] (PMID 25352650)
- the compound inhibits the reaction [lead acetate results in decreased activity of ALAD protein] (PMID 23292317)
- [Calcitriol co-treated with the compound] inhibits the reaction [Paclitaxel results in decreased expression of ALDH1A1 protein] (PMID 31628941)
- the compound inhibits the reaction [deoxynivalenol results in increased activity of AOC1 protein] (PMID 35817260)
- the compound inhibits the reaction [Trinitrobenzenesulfonic Acid results in decreased expression of ARHGAP24 mRNA] (PMID 18200517)
- the compound inhibits the reaction [Trinitrobenzenesulfonic Acid results in increased expression of ARHGDIB mRNA] (PMID 18200517)
- the compound inhibits the reaction [Tetrachlorodibenzodioxin results in increased phosphorylation of ARNT protein] (PMID 17880909)
- ATF4 inhibits the reaction [the compound results in decreased phosphorylation of MTOR protein] (PMID 36640941)
- the compound inhibits the reaction [Cuprizone results in increased expression of AXL protein] (PMID 39586379)
- the compound inhibits the reaction [Lipopolysaccharides results in increased expression of AXL protein] (PMID 39586379)
- BAK1 protein results in increased susceptibility to the compound (PMID 17277231)
- BAX protein results in increased susceptibility to the compound (PMID 17277231)
- the compound affects the localization of and results in increased expression of and results in increased activity of BAX protein (PMID 17277231)
- [the compound co-treated with Quercetin] inhibits the reaction [Benzo(a)pyrene results in decreased expression of BAX protein] (PMID 28681665)
- the compound inhibits the reaction [Benzo(a)pyrene results in decreased expression of BAX protein] (PMID 28681665)
- the compound inhibits the reaction [Cisplatin results in increased expression of BAX protein] (PMID 36178099)
- the compound inhibits the reaction [deoxynivalenol results in increased expression of BAX mRNA] (PMID 35817260)
- the compound inhibits the reaction [deoxynivalenol results in increased expression of BAX protein] (PMID 35817260)
- [the compound co-treated with Gemcitabine] results in decreased expression of BCL2 protein (PMID 17440100)
- the compound inhibits the reaction [Benzo(a)pyrene results in increased expression of BCL2 protein] (PMID 28681665)
- the compound inhibits the reaction [Cisplatin results in decreased expression of BCL2 protein] (PMID 36178099)
- the compound inhibits the reaction [deoxynivalenol results in decreased expression of BCL2 mRNA] (PMID 35817260)
- the compound inhibits the reaction [deoxynivalenol results in decreased expression of BCL2 protein] (PMID 35817260)
- NFE2L2 gene mutant form inhibits the reaction [the compound results in increased expression of BCL2 protein] (PMID 29571711)
- [Quercetin co-treated with the compound] inhibits the reaction [Benzo(a)pyrene results in increased expression of BCL2 protein] (PMID 28681665)
- [the compound co-treated with Gemcitabine] results in decreased expression of BCL2L1 protein (PMID 17440100)
- the compound inhibits the reaction [Trinitrobenzenesulfonic Acid results in increased expression of BCL3 mRNA] (PMID 18200517)
- the compound inhibits the reaction [[Cadmium Chloride results in increased abundance of Cadmium] which results in decreased expression of BDNF protein] (PMID 32735850)
- the compound inhibits the reaction [Morphine results in increased expression of BDNF mRNA] (PMID 19033880)
- [Docosahexaenoic Acids co-treated with the compound] results in increased expression of BDNF mRNA (PMID 22911773)
- the compound inhibits the reaction [Trinitrobenzenesulfonic Acid results in increased expression of BGN mRNA] (PMID 18200517)
- [the compound co-treated with Gemcitabine] results in decreased expression of BIRC3 protein (PMID 17440100)
- [the compound co-treated with Gemcitabine] results in decreased expression of BIRC5 protein (PMID 17440100)
- BSG protein results in decreased susceptibility to the compound (PMID 18379992)
- the compound inhibits the reaction [Trinitrobenzenesulfonic Acid results in increased expression of C1QB mRNA] (PMID 18200517)
- the compound inhibits the reaction [Trinitrobenzenesulfonic Acid results in increased expression of C3 mRNA] (PMID 18200517)
- the compound inhibits the reaction [Trinitrobenzenesulfonic Acid results in increased expression of C4B mRNA] (PMID 18200517)
- [Docosahexaenoic Acids co-treated with the compound] results in increased expression of CAMK2A mRNA (PMID 22911773)
- the compound inhibits the reaction [Trinitrobenzenesulfonic Acid results in increased expression of CAPG mRNA] (PMID 18200517)
- the compound inhibits the reaction [Aflatoxin B1 results in increased expression of CASP1 mRNA] (PMID 35063475)
- the compound inhibits the reaction [Aflatoxin B1 results in increased expression of CASP1 protein] (PMID 35063475)
- the compound inhibits the reaction [Atrazine results in increased expression of CASP1 mRNA] (PMID 38301994)
- the compound inhibits the reaction [Atrazine results in increased expression of CASP1 protein] (PMID 38301994)
- the compound inhibits the reaction [[Ovalbumin co-treated with lipopolysaccharide, Escherichia coli O111 B4] results in increased cleavage of CASP1 protein] (PMID 34998855)
- the compound inhibits the reaction [[Ovalbumin co-treated with lipopolysaccharide, Escherichia coli O111 B4] results in increased expression of CASP1 mRNA] (PMID 34998855)
- [Dexamethasone co-treated with the compound] inhibits the reaction [[Ovalbumin co-treated with lipopolysaccharide, Escherichia coli O111 B4] results in increased cleavage of CASP1 protein] (PMID 34998855)
- [Dexamethasone co-treated with the compound] inhibits the reaction [[Ovalbumin co-treated with lipopolysaccharide, Escherichia coli O111 B4] results in increased expression of CASP1 mRNA] (PMID 34998855)
- [the compound co-treated with Gemcitabine] results in decreased expression of CASP3 protein (PMID 17440100)
- [the compound co-treated with Niacin co-treated with ZM 241385] inhibits the reaction [Rotenone results in increased activity of CASP3 protein] (PMID 31820278)
- the compound inhibits the reaction [Benzo(a)pyrene results in decreased activity of CASP3 protein] (PMID 28681665)
- the compound inhibits the reaction [Cisplatin results in increased expression of CASP3 protein] (PMID 36178099)
- the compound inhibits the reaction [deoxynivalenol results in increased activity of CASP3 protein] (PMID 35817260)
- the compound inhibits the reaction [Dibutyl Phthalate results in increased expression of CASP3 protein] (PMID 31712109, 33729022)
- the compound inhibits the reaction [Rotenone results in increased activity of CASP3 protein] (PMID 31820278)
- the compound results in increased cleavage of and results in increased activity of CASP3 protein (PMID 17277231, 17885582)
- NFE2L2 gene mutant form inhibits the reaction [the compound results in decreased expression of CASP3 protein modified form] (PMID 29571711)
- [Quercetin co-treated with the compound] inhibits the reaction [Benzo(a)pyrene results in decreased activity of CASP3 protein] (PMID 28681665)
- [the compound co-treated with Gemcitabine] results in decreased expression of CASP9 protein (PMID 17440100)
- the compound inhibits the reaction [Benzo(a)pyrene results in decreased activity of CASP9 protein] (PMID 28681665)
- the compound inhibits the reaction [Dibutyl Phthalate results in increased expression of CASP9 protein] (PMID 31712109, 33729022)
- the compound results in increased cleavage of and results in increased activity of CASP9 protein (PMID 17277231)
- [Quercetin co-treated with the compound] inhibits the reaction [Benzo(a)pyrene results in decreased activity of CASP9 protein] (PMID 28681665)
- the compound inhibits the reaction [Acetaminophen results in decreased expression of CAT protein] (PMID 30423402)
- the compound inhibits the reaction [Acrylamide results in decreased activity of CAT protein] (PMID 31081568)
- the compound inhibits the reaction [Aflatoxin B1 results in decreased activity of CAT protein] (PMID 35063475)
- the compound inhibits the reaction [Aflatoxin B1 results in decreased expression of CAT mRNA] (PMID 35063475)
- the compound inhibits the reaction [[Cadmium Chloride results in increased abundance of Cadmium] which results in decreased activity of CAT protein] (PMID 31876186, 32735850)
- the compound inhibits the reaction [Chloranil results in decreased activity of CAT protein] (PMID 25123790)
- the compound inhibits the reaction [deoxynivalenol results in decreased expression of CAT mRNA] (PMID 35817260)
- the compound inhibits the reaction [Paraquat results in decreased activity of CAT protein] (PMID 25461551)
- the compound inhibits the reaction [Rotenone results in decreased activity of CAT protein] (PMID 31714633)
- the compound inhibits the reaction [sodium arsenite results in decreased activity of CAT protein] (PMID 30934151)
- the compound inhibits the reaction [sodium arsenite results in decreased expression of CAT] (PMID 20593964)
- the compound inhibits the reaction [sodium arsenite results in decreased expression of CAT mRNA] (PMID 30934151)
- the compound metabolite inhibits the reaction [Acetaminophen results in decreased expression of CAT protein] (PMID 30423402)
- sodium arsenite inhibits the reaction [the compound results in increased activity of CAT protein] (PMID 30934151)
- the compound inhibits the reaction [Cuprizone results in increased expression of CCL2] (PMID 39586379)
- the compound inhibits the reaction [Lipopolysaccharides results in increased expression of CCL2] (PMID 39586379)
- the compound inhibits the reaction [Lipopolysaccharides results in increased expression of CCL2 mRNA] (PMID 20712904)
- [the compound co-treated with Gemcitabine] results in decreased expression of CCND1 protein (PMID 17440100)
- the compound inhibits the reaction [[sodium arsenite results in increased abundance of Arsenic] which results in increased expression of CD4 protein] (PMID 39750044)
- the compound inhibits the reaction [Trinitrobenzenesulfonic Acid results in increased expression of CD47 mRNA] (PMID 18200517)
- the compound inhibits the reaction [[sodium arsenite results in increased abundance of Arsenic] which results in increased expression of CD8A protein] (PMID 39750044)
- the compound inhibits the reaction [Tobacco Smoke Pollution results in decreased expression of CDH1 mRNA] (PMID 26191140)
- the compound inhibits the reaction [Tobacco Smoke Pollution results in decreased expression of CDH1 protein] (PMID 26191140)
- the compound inhibits the reaction [Tobacco Smoke Pollution results in increased expression of CDH2 mRNA] (PMID 26191140)
- the compound inhibits the reaction [Tobacco Smoke Pollution results in increased expression of CDH2 protein] (PMID 26191140)
- the compound inhibits the reaction [Atrazine results in decreased expression of CDK2 mRNA] (PMID 38301994)
- the compound inhibits the reaction [Atrazine results in decreased expression of CDK2 protein] (PMID 38301994)
- [the compound co-treated with Quercetin] inhibits the reaction [Benzo(a)pyrene results in decreased expression of CDKN1A protein] (PMID 28681665)
- the compound inhibits the reaction [Atrazine results in increased expression of CDKN1A mRNA] (PMID 38301994)
- the compound inhibits the reaction [Atrazine results in increased expression of CDKN1A protein] (PMID 38301994)
- the compound inhibits the reaction [Benzo(a)pyrene results in decreased expression of CDKN1A protein] (PMID 28681665)
- the compound inhibits the reaction [butylbenzyl phthalate promotes the reaction [[INS protein co-treated with Dexamethasone co-treated with 1-Methyl-3-isobutylxanthine] results in increased expression of CEBPA mRNA]] (PMID 28595985)
- the compound inhibits the reaction [Dietary Fats results in increased expression of CEBPA mRNA] (PMID 19297423)
- the compound inhibits the reaction [[INS protein co-treated with Dexamethasone co-treated with 1-Methyl-3-isobutylxanthine] results in increased expression of CEBPA mRNA] (PMID 28595985)
- the compound inhibits the reaction [Trinitrobenzenesulfonic Acid results in increased expression of CEBPB mRNA] (PMID 18200517)
- the compound inhibits the reaction [Trinitrobenzenesulfonic Acid results in decreased expression of CES1 mRNA] (PMID 18200517)
- the compound inhibits the reaction [Trinitrobenzenesulfonic Acid results in decreased expression of CES3 mRNA] (PMID 18200517)
- the compound affects the folding of and affects the localization of CFTR protein mutant form (PMID 15280357)
- the compound inhibits the reaction [Trinitrobenzenesulfonic Acid results in increased expression of CHIL3 mRNA] (PMID 18200517)
- the compound inhibits the reaction [Trinitrobenzenesulfonic Acid results in increased expression of CLCA4A mRNA] (PMID 18200517)
- the compound inhibits the reaction [deoxynivalenol results in decreased expression of CLDN1 mRNA] (PMID 35817260)
- the compound inhibits the reaction [deoxynivalenol results in decreased expression of CLDN1 protein] (PMID 35817260)
- the compound inhibits the reaction [[sodium arsenite results in increased abundance of Arsenic] which results in decreased expression of CLDN5 protein] (PMID 39750044)
- the compound analog inhibits the reaction [Streptozocin results in increased expression of COL1A1 mRNA] (PMID 28700904)
- the compound inhibits the reaction [Streptozocin results in increased expression of COL1A1 mRNA] (PMID 28700904)
- the compound inhibits the reaction [Trinitrobenzenesulfonic Acid results in increased expression of COL1A2 mRNA] (PMID 18200517)
- the compound inhibits the reaction [Trinitrobenzenesulfonic Acid results in increased expression of COL4A1 mRNA] (PMID 18200517)
- the compound inhibits the reaction [Trinitrobenzenesulfonic Acid results in increased expression of COL4A2 mRNA] (PMID 18200517)
- the compound inhibits the reaction [Trinitrobenzenesulfonic Acid results in increased expression of COL5A1 mRNA] (PMID 18200517)
- the compound inhibits the reaction [Trinitrobenzenesulfonic Acid results in increased expression of COL5A2 mRNA] (PMID 18200517)
- the compound inhibits the reaction [[Cadmium Chloride results in increased abundance of Cadmium] which results in decreased expression of CREB1 protein] (PMID 32735850)
- [Docosahexaenoic Acids co-treated with the compound] results in increased expression of CREB1 mRNA (PMID 22911773)
- [the compound co-treated with Niacin co-treated with ZM 241385] inhibits the reaction [Rotenone results in increased expression of CRP protein] (PMID 31820278)
- the compound inhibits the reaction [Rotenone results in increased expression of CRP protein] (PMID 31820278)
- the compound promotes the reaction [arsenite results in increased expression of CRYAB protein] (PMID 9764755)
- the compound inhibits the reaction [Trinitrobenzenesulfonic Acid results in increased expression of CSF2RB mRNA] (PMID 18200517)
- the compound inhibits the reaction [Trinitrobenzenesulfonic Acid results in increased expression of CTLA2A mRNA] (PMID 18200517)
- the compound inhibits the reaction [Fluorouracil results in increased expression of CXCL1 mRNA] (PMID 27194111)
- the compound inhibits the reaction [Fluorouracil results in increased expression of CXCL1 protein] (PMID 27194111)
- the compound inhibits the reaction [Cuprizone results in increased expression of CXCL10] (PMID 39586379)
- the compound inhibits the reaction [Lipopolysaccharides results in increased expression of CXCL10] (PMID 39586379)
- the compound inhibits the reaction [Fluorouracil results in increased expression of CXCL2 mRNA] (PMID 27194111)
- the compound inhibits the reaction [Trinitrobenzenesulfonic Acid results in increased expression of CXCL2 mRNA] (PMID 18200517)
- the compound inhibits the reaction [Benzo(a)pyrene results in increased activity of CYP1A1 protein] (PMID 18321868)
- the compound inhibits the reaction [Benzo(a)pyrene results in increased expression of CYP1A1 mRNA] (PMID 18321868)
- the compound inhibits the reaction [Benzo(a)pyrene results in increased expression of CYP1A1 protein] (PMID 18321868)
- the compound inhibits the reaction [Tetrachlorodibenzodioxin results in increased expression of CYP1A1 mRNA] (PMID 17880909)

Compound: Curcumin (MeSH D003474)
